Pyridoxal biosynthetic process enabled by pnpo Drer
Organism: Danio rerio
Type: Gene Ontology causal activity model
Gene products: pnpo

Activities:
1. pyridoxamine phosphate oxidase activity, enabled by pnpo [PMID 31759955]
   part of: swimming behavior [PMID 31759955]

2. pyridoxamine phosphate oxidase activity, enabled by pnpo [PMID 31759955]
   part of: pyridoxal biosynthetic process [PMID 31759955]

3. pyridoxamine phosphate oxidase activity, enabled by pnpo [PMID 31759955]
   part of: GABA biosynthetic process [PMID 31759955]

4. pyridoxamine phosphate oxidase activity, enabled by pnpo [PMID 31759955]
   part of: glycine biosynthetic process [PMID 31759955]

5. pyridoxamine phosphate oxidase activity, enabled by pnpo [PMID 31759955]
   part of: L-glutamate biosynthetic process [PMID 31759955]